A drug

[Properties]
- Formula: C2580H3918N680O727S17
- Exact mass: 56602.5769
- Mol weight: 56637.97
- Type: Peptide Enzyme replacement therapy product
- Sequence: EFARPCIPKS FGYSSVVCVC NATYCDSFDP PTFPALGTFS RYESTRSGRR MELSMGPIQA NHTGTGLLLT LQPEQKFQKV KGFGGAMTDA AALNILALSP PAQNLLLKSY FSEEGIGYNI IRVPMASCDF SIRTYTYADT PDDFQLHNFS LPEEDTKLKI PLIHRALQLA QRPVSLLASP WTSPTWLKTN GAVNGKGSLK GQPGDIYHQT WARYFVKFLD AYAEHKLQFW AVTAENEPSA GLLSGYPFQC LGFTPEHQRD FIARDLGPTL ANSTHHNVRL LMLDDQRLLL PHWAKVVLTD PEAAKYVHGI AVHWYLDFLA PAKATLGETH RLFPNTMLFA SEACVGSKFW EQSVRLGSWD RGMQYSHSII TNLLYHVVGW TDWNLALNPE GGPNWVRNFV DSPIIVDITK DTFYKQPMFY HLGHFSKFIP EGSQRVGLVA SQKNDLDAVA LMHPDGSAVV VVLNRSSKDV PLTIKDPAVG FLETISPGYS IHTYLWHRQD LLVDTM (Disulfide bridge: 6-18, 20-25)

[Efficacy]
- Lysosomal storage disease treatment, Enzyme replacement (glucocerebrosidase)

[Diseases]
- Type 1 Gaucher disease

[Targets]
- GBA* [HSA_VAR:2629v1]

[Pathways of the targets]
- Other glycan degradation (hsa00511)
- Sphingolipid metabolism (hsa00600)
- Lysosome (hsa04142)

[Networks]
- Sphingolipid degradation (nt06014)

This drug is Taliglucerase alfa (USAN/INN).
KEGG drug D09675
Also called: Alfataliglucerase; Elelyso (TN); Uplyso (TN)

[Classification]
- Anatomical Therapeutic Chemical (ATC) classification > A ALIMENTARY TRACT AND METABOLISM > A16 OTHER ALIMENTARY TRACT AND METABOLISM PRODUCTS > A16A OTHER ALIMENTARY TRACT AND METABOLISM PRODUCTS > A16AB Enzymes > A16AB11 Taliglucerase alfa
- USP drug classification > Genetic, Enzyme, or Protein Disorder: Replacement, Modifiers, Treatment > Taliglucerase Alfa
- Target-based classification of drugs > Enzymes > Hydrolases (EC3) > Glycosidases > GBA* [HSA_VAR:2629v1]
- New drug approvals in the USA [br08319.html] > New molecular entities and new therapeutic biological products
- New drug approvals in the USA, Europe and Japan [br08328.html] > Approval dates by FDA, EMA and PMDA
- Pharmacogenomic biomarkers [br08341.html] > Germline mutations in genetic disorder treatments

[Comment]
- ATC code: A16AB11
- Product: D09675<US>

[Cross-references]
- CAS: 37228-64-1
- PubChem: 124490415
